Organism: Picrophilus torridus (strain ATCC 700027 / DSM 9790 / JCM 10055 / NBRC 100828 / KAW 2/3)

Sub-pathway: 5-amino-6-(D-ribitylamino)uracil from GTP
Step 1 of 4: GTP cyclohydrolase-2, gene ribA (PTO0570), UniProt Q6L1J7, EC 3.5.4.25
  GTP + 4 H2O = 2,5-diamino-6-hydroxy-4-(5-phosphoribosylamino)-pyrimidine + formate + 2 phosphate + 3 H(+) [RHEA:23704]
  Cofactors: Zn(2+)
  Function: Catalyzes the conversion of GTP to 2,5-diamino-6-ribosylamino-4(3H)-pyrimidinone 5'-phosphate (DARP), formate and pyrophosphate.
  Evidence for the pathway: by sequence model

Sub-pathway: riboflavin from 2-hydroxy-3-oxobutyl phosphate and 5-amino-6-(D-ribitylamino)uracil
Step 1 of 2: 6,7-dimethyl-8-ribityllumazine synthase, gene ribH (PTO0714), UniProt Q6L153, EC 2.5.1.78
  (2S)-2-hydroxy-3-oxobutyl phosphate + 5-amino-6-(D-ribitylamino)uracil = 6,7-dimethyl-8-(1-D-ribityl)lumazine + phosphate + 2 H2O + H(+) [RHEA:26152]
  Function: Catalyzes the formation of 6,7-dimethyl-8-ribityllumazine by condensation of 5-amino-6-(D-ribitylamino)uracil with 3,4-dihydroxy-2-butanone 4-phosphate. This is the penultimate step in the biosynthesis of riboflavin.
  Evidence for the pathway: by sequence model

Pathway: riboflavin biosynthesis (cofactor biosynthesis) in Picrophilus torridus (strain ATCC 700027 / DSM 9790 / JCM 10055 / NBRC 100828 / KAW 2/3).
